Deracoxib (USAN)
KEGG drug D03689

Properties
Formula: C17H14F3N3O3S
Exact mass: 397.0708
Mol weight: 397.3716

Efficacy
Analgesic, Anti-inflammatory, COX-2 inhibitor

Targets
PTGS2 (COX2)

Pathways of the targets
Arachidonic acid metabolism (hsa00590)

Class
Anti-inflammatory
DG01504  Nonsteroidal anti-inflammatory drug (NSAID)
DG01922  Selective COX2 inhibitor
DG01907  Anti-inflammatory drug, coxibs

Classification
Drug groups > Anti-inflammatory > DG01504  Nonsteroidal anti-inflammatory drug (NSAID) > DG01922  Selective COX2 inhibitor > DG01907  Anti-inflammatory drug, coxibs
Target-based classification of drugs > Enzymes > Oxidoreductases (EC1) > Prostaglandin synthase > PTGS2 (COX2)

Comment
Coxibs
Veterinary (For oral use in dogs only)

Cross-references
CAS: 169590-41-4
PubChem: 17397783
ChEBI: 73032
LigandBox: D03689
